# ubiquitin carboxyl-terminal hydrolase 5/13
KEGG ortholog K11836
Symbol: USP5_13, UBP14
EC: 3.4.19.12

[Functional classification]
  KEGG Orthology (KO) > Brite Hierarchies > Protein families: metabolism > Peptidases and inhibitors
  KEGG Orthology (KO) > Brite Hierarchies > Protein families: genetic information processing > Ubiquitin system
  KEGG Orthology (KO) > Brite Hierarchies > Protein families: signaling and cellular processes > Exosome
  Enzymes > 3. Hydrolases > 3.4  Acting on peptide bonds (peptidases) > 3.4.19  Omega peptidases > 3.4.19.12  ubiquitinyl hydrolase 1
  Peptidases and inhibitors > Cysteine peptidases > Family C19: ubiquitin-specific protease family
  Ubiquitin system > Deubiquitinating enzyme (DUB) > Ubiquitin-specific proteases (UBPs) > UBP/USP
  Exosome > Exosomal proteins > Exosomal proteins of haemopoietic cells  (B-cell, T-cell, DC-cell, reticulocyte, and mast cell)

[Genes in model organisms]
  Homo sapiens (human): USP5, USP13
  Mus musculus (house mouse): Usp5, Usp13
  Drosophila melanogaster (fruit fly): Usp5
  Caenorhabditis elegans (nematode): usp-5
  Saccharomyces cerevisiae (budding yeast): UBP14
  Arabidopsis thaliana (thale cress): UBP14
  Rattus norvegicus (rat): Usp5, Usp13
  Danio rerio (zebrafish): usp5, usp13
  Schizosaccharomyces pombe (fission yeast): ubp14
  Oryza sativa japonica (Japanese rice): 4323863

[Cross-references]
  GO: 0004843

[References]
  Dayal S et al. Suppression of the deubiquitinating enzyme USP5 causes the accumulation of unanchored polyubiquitin and the activation of p53. J Biol Chem 284:5030-41 (2009) doi:10.1074/jbc.M805871200
  Zhang YH et al. Domain analysis reveals that a deubiquitinating enzyme USP13 performs non-activating catalysis for Lys63-linked polyubiquitin. PLoS One 6:e29362 (2011) doi:10.1371/journal.pone.0029362
